bacimethrin and bacimethrin pyrophosphate biosynthesis

Organisms with evidence: Clostridium botulinum A str. ATCC 19397
Source: MetaCyc
The source copy stores no step order; order and directions below are inferred from shared metabolites.

Steps:
1. CMP + a 5,10-methylenetetrahydrofolate + H2O => 5-hydroxymethylcytidine 5'-phosphate + a tetrahydrofolate (EC 2.1.2.-; RXN-15911)
   enzyme: cytidylate 5-hydroxymethyltransferase [Clostridium botulinum], encoded by bcmA (A5HZW1)
2. 5-hydroxymethylcytidine 5'-phosphate + H2O => 5-hydroxymethylcytosine + D-ribofuranose 5-phosphate (EC 3.2.2.-; RXN-15912)
   enzyme: 5-hydroxymethylcytidine 5'-monophosphate nucleosidase [Clostridium botulinum], encoded by bcmB (A5HZW0)
3. S-adenosyl-L-methionine + 5-hydroxymethylcytosine => bacimethrin + S-adenosyl-L-homocysteine + H+ (EC 2.1.1.-; RXN-15913)
   enzyme: 5-hydroxymethylcytosine O-methyltransferase [Clostridium botulinum], encoded by bcmC (A5HZW2)
4. bacimethrin + ATP => bacimethrin pyrophosphate + AMP + H+ (EC 2.7.6.-; RXN-15914)
   enzyme: bacimethrin diphosphokinase [Clostridium botulinum], encoded by bcmD (A5HZW4); cofactors: Mg2+

Genes (4): bcmA, bcmB, bcmC, bcmD

Identifier: PWY-7564
Pathway class: Antibiotic Biosynthesis
Expected taxonomic range: Bacteria
Key reactions: 5-hydroxymethylcytosine O-methyltransferase
